MNXR178396: RXN0-2701.c

Reaction: G7891-MONOMER + 5-dehydro-D-gluconate = MONOMER0-1301
Not balanced or not checked.
Compounds:
- G7891-MONOMER (MNXM521742; seedM:cpd29286)
- 5-dehydro-D-gluconate (MNXM963; chebi:58143), C6H9O7, charge -1, SMILES O=C(CO)[C@@H](O)[C@H](O)[C@@H](O)C(=O)[O-]
- MONOMER0-1301 (MNXM570849; seedM:cpd29353)

The same reaction in each source database:
- ModelSEED rxn28623 (RXN0-2701.c): 5-Dehydrogluconate + G7891-MONOMER = MONOMER0-1301
